Pathway figure: Simplified model of the canonical Wnt pathway and inhibitors
Paper: Wnt/β-catenin pathway in tissue injury: roles in pathology and therapeutic opportunities for regeneration. Dikshya Bastakoty, et al. FASEB J. 2016 Oct;30(10):3271-3284. PMC5024694, Figure 1
Text mining of the figure suggests these Homo sapiens genes: SFRP2, LRP6, LRP5, GSK3B, APC, CTNNB1, MTOR, BCL9

Caption: Simplified model of the canonical Wnt pathway and inhibitors. The Wnt–β-catenin pathway consists of secreted glycoproteins (WNT ligands) and Frizzled family of transmembrane receptors or LRP5/6 transmembrane receptors. In the endoplasmic reticulum (ER) of WNT producing cells, the membrane bound O-acyltransferase, Porcupine, acylates the WNT protein. This lipid modification is necessary for secretion of the WNT ligand. The secreted WNT ligand can be sequestered by secreted Frizzled-related protein (sFRP) family of secreted proteins to prevent Wnt ligand binding to receptors. DKK1, another secreted Wnt inhibitor prevents binding of WNT ligand to LRP5/6 receptors. In the absence of extracellular WNT glycoproteins, a destruction complex—including the proteins APC, GSK3β, CK1α, and AXIN—phosphorylates β-catenin, targeting it for ubiquitylation and proteasomal degradation. When WNTs bind to the Frizzled and LRP5/6 coreceptors, Disheveled helps phosphorylate and sequester AXIN to the LRP5/6 receptor, causing disassociation of the β-catenin degradation complex. The stabilized β-catenin enters the nucleus, binds to the TCF family of transcription factors and activates transcription of target genes. Distinct coactivators of transcription such as CBP, the E1A-associated protein p300, Pygopus (PYGO), BCL-9, and Brahma-related gene 1 (BRG1) are involved in the transcription of specific target genes. Independent of TCF, β-catenin can also associate with the FOXO family of transcription factors to activate transcription of genes primarily involved in aging. In the cytoplasm, inhibition of GSK3β activity by WNT ligand binding can simultaneously activate mTOR complex 1 signaling, which results in mRNA translation into proteins. Inhibitors of the pathway and their respective targets are shown in red font on yellow tabs and are further described in .
